Terpenoid biosynthesis in Saprospira grandis (strain Lewin)

Class: Secondary metabolite biosynthesis

Member: Neoverrucosan-5beta-ol synthase, gene sapTC1 (SGRA_3247), UniProt H6KZW8, EC 4.2.3.207
  (2E,6E,10E)-geranylgeranyl diphosphate + H2O => neoverrucosan-5beta-ol + diphosphate [RHEA:75151] PMID:28371074
  Cofactors: Mg(2+)
  Location: Membrane; Multi-pass membrane protein
  Evidence for the pathway: curator inference (PMID:28371074)
